Phosphatidylethanolamine biosynthesis in Escherichia coli (strain K12 / DH10B)

Class: Phospholipid metabolism

Sub-pathway: phosphatidylethanolamine from CDP-diacylglycerol
Step 2 of 2: Phosphatidylserine decarboxylase proenzyme, gene psd (ECDH10B_4355), UniProt B1XDR4, EC 4.1.1.65
  a 1,2-diacyl-sn-glycero-3-phospho-L-serine + H(+) = a 1,2-diacyl-sn-glycero-3-phosphoethanolamine + CO2 [RHEA:20828]
  Cofactors: pyruvate
  Location: Cell membrane; Peripheral membrane protein
  Evidence for the pathway: by sequence model
